Equation: (9Z,12Z)-octadecadienoyl-CoA + reduced [NADPH--hemoprotein reductase] + O2 = (9Z,12Z)-18-hydroxyoctadecadienoyl-CoA + oxidized [NADPH--hemoprotein reductase] + H2O + H(+)
Left side:
- (9Z,12Z)-octadecadienoyl-CoA [linoleoyl-CoA(4−)]: CHEBI:57383; formula C39H62N7O17P3S, charge -4; SMILES CCCCC/C=C\C/C=C\CCCCCCCC(=O)SCCNC(=O)CCNC(=O)[C@H](O)C(C)(C)COP(=O)([O-])OP(=O)([O-])OC[C@H]1O[C@@H](n2cnc3c(N)ncnc32)[C@H](O)[C@@H]1OP(=O)([O-])[O-]
- reduced [NADPH--hemoprotein reductase]: GENERIC:11964; reactive part FMNH2 (CHEBI:57618)
- O2 [dioxygen]: CHEBI:15379; formula O2, charge 0; SMILES O=O
Right side:
- (9Z,12Z)-18-hydroxyoctadecadienoyl-CoA [(9Z,12Z)-18-hydroxyoctadecadienoyl-CoA(4−)]: CHEBI:84904; formula C39H62N7O18P3S, charge -4; SMILES CC(C)(COP(=O)([O-])OP(=O)([O-])OC[C@H]1O[C@@H](n2cnc3c(N)ncnc32)[C@H](O)[C@@H]1OP(=O)([O-])[O-])[C@@H](O)C(=O)NCCC(=O)NCCSC(=O)CCCCCCC/C=C\C/C=C\CCCCCO
- oxidized [NADPH--hemoprotein reductase]: GENERIC:11965; reactive part FMN (CHEBI:58210)
- H2O [water]: CHEBI:15377; formula H2O, charge 0; SMILES O
- H(+) [hydron]: CHEBI:15378; formula H, charge 1; SMILES [H+]
Reaction SMILES (left to right): CCCCC/C=C\C/C=C\CCCCCCCC(=O)SCCNC(=O)CCNC(=O)[C@H](O)C(C)(C)COP(=O)([O-])OP(=O)([O-])OC[C@H]1O[C@@H](N2C=NC3=C2N=CN=C3N)[C@H](O)[C@@H]1OP(=O)([O-])[O-].CC1=C(C)C=C2C(=C1)NC1=C(NC(=O)NC1=O)N2C[C@H](O)[C@H](O)[C@H](O)COP(=O)([O-])[O-].O=O>>CC(C)(COP(=O)([O-])OP(=O)([O-])OC[C@H]1O[C@@H](N2C=NC3=C2N=CN=C3N)[C@H](O)[C@@H]1OP(=O)([O-])[O-])[C@@H](O)C(=O)NCCC(=O)NCCSC(=O)CCCCCCC/C=C\C/C=C\CCCCCO.CC1=C(C)C=C2C(=C1)/N=C1/C(=O)[N-]C(=O)N=C1N2C[C@H](O)[C@H](O)[C@H](O)COP(=O)([O-])[O-].[H]O[H].[H+]
Status: approved, chemically balanced.

Enzymes curated in Swiss-Prot (1 proteins, 1 organisms):
- Petunia hybrida (Petunia): CYP86A22 (B3RFJ6; experimental; PMID:19940120)

Literature: PMID:24242247, PMID:19940120

Enzyme classification: EC 1.14.14.129, long-chain acyl-CoA omega-monooxygenase
Cross-references: MetaCyc RXN-16116; KEGG R11000
Rhea entry RHEA:45076.
